Regulator: SMDT1
Type: protein
Organism: Homo sapiens
Identifier: Q9H4I9
Protein name: Essential MCU regulator, mitochondrial

Targets:
1. SMDT1 is a component of MCU_MICU1_variant (complex). PMID 32315830
2. SMDT1 is a component of MCU_MICU2_variant (complex). PMID 32315830
3. SMDT1 is a component of MCU_MICU3_variant (complex). PMID 32315830
4. SMDT1 is a component of MCU_MICUB_variant (complex). PMID 32315830